methyl oleate
Danio rerio, Comparative Toxicogenomics Database, MeSH C005576

Effects on cell and tissue processes:
- [propiconazole results in increased fatty acid metabolic process] which results in increased abundance of methyl oleate, in Tissues (PMID 30950260)
